ROS scavenging pathway for waterlogging stress tolerance in pigeon pea
In silico characterization and homology modeling of cytosolic APX gene predicts novel glycine residue modulating waterlogging stress response in pigeon pea. Anshika Tyagi, et al. PeerJ. 2021;9:e10888. PMC8123230, F1
